Lsm1 (MGI:MGI:1914457)
Organism: Mus musculus
Type: Gene Ontology causal activity model

Annotated activities:
- Lsm1 acts causally upstream of or within stem cell population maintenance (occurs in cerebral cortex) [PMID 25456498]
- Lsm1 acts causally upstream of or within negative regulation of neuron differentiation (occurs in cerebral cortex) [PMID 25456498]
Other statements:
- Lsm1 (located in P-body) [PMID 25456498]
- Lsm1 (located in cytoplasm) [PMID 18559850]
- Lsm1 (located in nucleus) [PMID 18559850]